ZFYVE28: pathway-derived functional interactions
Reactome functional interaction network. Organism: Homo sapiens.

ZFYVE28 acts on [activation] EGF, EGFR, GRB2, SOS1.
ZFYVE28 is functionally linked, without direction, to [same reaction] CHMP3, HGS, TSG101.